# LARP4
Organism: Homo sapiens
Identifier: Q71RC2
Protein name: La-related protein 4

Regulation collected from pathway and interaction resources:
- E2F4 (Transcription factor E2F4) regulates transcription of LARP4 [HTRIdb; PMID 17531812]
- hsa-miR-1-3p targets the mRNA of LARP4 [miRTarBase, miRecords; PMID 20144220]
- Binding partners, no direction known: NPM1 [HINT, IntAct; PMID 26496610, 35271311, 30021884]; PABPC1 [ELM, HINT, LMPID; PMID 21098120]

Intercellular roles and location: intracellular